Reaction: coformycin:NADP+ 8-oxidoreductase
KEGG reaction R03667

[Equation]
Coformycin + NADP+ <=> 8-Oxocoformycin + NADPH + H+

[Compounds]
* NADPH (C00005, C21H30N7O17P3)
* NADP+ (C00006, C21H29N7O17P3)
* H+ (C00080, H)
* Coformycin (C01677, C11H16N4O5)
* 8-Oxocoformycin (C02243, C11H14N4O5)

[Substrate-product pairs]
* NADPH / NADP+ (RC00001)
* Coformycin / 8-Oxocoformycin (RC00234)

[Enzymes]
* 8-oxocoformycin reductase (EC 1.1.1.235)

[Cross-references]
* RHEA: 23171
